NEDD4 (neural precursor cell expressed, developmentally down-regulated 4)
Signalling relations curated in SPIKE. Organism: Homo sapiens.

- Downstream: NEDD4 inhibits (-) RNA polymerase II by ubiquitination, acting on POLR2L [Anindya 2007, PMID 17996703]
- Interacts with: CD2BP2 [PMID 15105431]; PTEN (IP) [PMID 19345329]; GABARAP [PMID 20562859]; HGS (IP) [PMID 12230472, 16713569]; GABARAPL1 [PMID 20562859]; RNF11 (Y2H) [PMID 15231748]; SMAD5 (Y2H) [PMID 15231748]; SMAD1 (Y2H) [PMID 15231748]; RPS27A [PMID 17719543]; RPL18A (IP) [PMID 16169070]; LAPTM5 (Y2H) [PMID 15231748]; MAP1LC3A [PMID 20562859]; SCNN1G [PMID 11359767]; SCNN1B [PMID 11359767]; SCNN1A [PMID 11359767]; PMEPA1 (IP) [PMID 16713569]; GABARAPL2 [PMID 20562859]; TP73 (IP) [PMID 15678106]; DAZAP2 (IP) [PMID 16713569]